EC 3.2.1.18: exo-alpha-sialidase (BRENDA) (part 19 of 21)
Reaction: colominic acid + H2O = sialic acid + lactose

Cloning (continued):
- overexpression in mouse aortic vascular smooth muscle cells. Overexpression of this gene has no effect on DNA synthesis and ERK phosphorylation in cultured vascular smooth muscle cells in the presence of TNF-alpha. The expression of the Neu3 gene leads to the inhibition of TNF-alpha induced matrix metalloproteinase-9 (MMP-9) expression in vascular smooth muscle cells. Neu3 gene expression strongly decreases MMP-9 promoter activity in response to TNF-alpha; Homo sapiens [Moon 2007]
- overexpression of the catalytic domain of NAN1 in Escherichia coli; Clostridium perfringens [Newstead 2004]
- overproduction in Escherichia coli; Salmonella enterica subsp. enterica serovar Typhimurium str. LT2 [Hoyer 1991]
- recombinant expression of wild-type and mutant A160G, E51S, H277F, R48N, R48S, M87G, D50S, and Y370F enzymes as MBP-fusion proteins in Escherichia coli strain TB1; Homo sapiens [Albohy 2010]
- soluble, C-terminally His-tagged truncation mutant is functionally expressed in Spodoptera frugiperda Sf21 insect cells via baculovirus infection, protein is fused to the honeybee melittin secretion signal peptide, expression in Escherichia coli results in an inactive and insoluble enzyme; Human respirovirus 1 [Wang 2001]
- subcloning of a 56500 Da domain that retains full enzymatic activity, expression in Escherichia coli; Streptococcus pneumoniae [Xu 2008]
- subcloning of the carbohydrate-binding module CBM40; Vibrio cholerae serotype O1 [Connaris 2009]
- transfection in COS7 cells; Homo sapiens [Monti 2004]
- transient expression of wild-type and mutant enzymes in HeLa cells, cell surface orientation; Avian orthoavulavirus 1 [Ferreira 2004]

Purification:
- 12287fold, by ammonium precipitation, ultrafiltration, reverse phase, gel filtration and ConA-affinity chromatography, and preparative PAGE; Patiria pectinifera [Iriyama 2000]
- 310fold by solubilization with Triton CF 54 and ion exchange and fetuin-affinity chromatographic steps; Trypanosoma evansi [Nok 2003b]
- 54 kDa truncated histidine-tagged variant; Paenarthrobacter ureafaciens [Christensen 2005]
- 677fold, to homogeneity by chromatography on hydroxyapatite, fetuin-agarose, and Mono Q; Entamoeba histolytica [Nok 2003a]
- ammonium sulfate precipitation and DEAE cellulose column chromatography; Aeromonas sp. [Engibarov 2015]
- amylose resin column chromatography; Escherichia phage K1F [Morley 2009]
- from inoculated chicken egg allantoic fluid, by ultracentrifugation, gel filtration and proteolytic treatment with pronase, soluble 'head' part of the enzyme complex; influenza A virus [de Barros 2003]
- from several strains; influenza A virus [Johansson 2003]
- glutathione-Sepharose 4B column chromatography; Homo sapiens [Mozzi 2012]
- His Trap column chromatography; Porcine orthorubulavirus [Cuevas-Romero 2016]
- HisTrap nickel affinity column chromatography, and Superdex gel filtration; influenza A virus H5N1, influenza A virus H1N1 [Prevato 2015]
- Ni-affinity column chromatography; Bacteroides thetaiotaomicron [Park 2013]
- Ni-NTA agarose column chromatography; Treponema denticola, Akkermansia muciniphila [Kurniyati 2013, Huang 2015]
- Ni-NTA column chromatography and Q-Sepharose column chromatography; Corynebacterium diphtheriae [Kim 2010]
- Ni-NTA column chromatography and Sephacryl S-100H gel filtration; Aspergillus fumigatus [Yeung 2013]
- Ni-NTA column chromatography and Superdex 200 gel filtration; Clostridium perfringens, Bifidobacterium bifidum [Lee 2017, Ashida 2018]
- Ni-NTA column chromatography, and Superdex 200 gel filtration; Homo sapiens [Hunter 2018]
- Ni2+ affinity column chromatography, and gel filtration; Trypanosoma rangeli [Zeuner 2014]
- nickel-agarose column chromatography and gel filtration; Pseudomonas aeruginosa, Streptococcus pneumoniae [Hsiao 2009]
- octyl-Sepharose chromatography and Toyopearl HW-55F column chromatography; Homo sapiens [Hata 2015]
- partial; Crassostrea virginica, Sus scrofa [Inoue 2001, Nagaoka 2003]
- processed, recombinant His-tagged truncation mutant from insect cells by cation exchange and metal affinity chromatography, 1230fold; Human respirovirus 1 [Wang 2001]
- recombinant; Homo sapiens [Tringali 2004]
- recombinant enzyme; Homo sapiens [Ha 2004]
- recombinant enzyme from Escherichia coli, 950fold, by ammonium sulfate precipitation, and several chromatographic steps; Pasteurella multocida [Mizan 2000]
- recombinant enzyme from insect cells by density gradient centrifugation and gel filtration; influenza A virus [Chou 2000]
- recombinant glutathione-S-transferase fusion protein from Escherichia coli, by a one-step glutathione-affinity chromatography, 40fold; Cricetulus griseus [Burg 2001]
- recombinant His-tagged enzyme from Escherichia coli strain Tuner (DE3) by nickel affinity chromatography and gel filtration; Aspergillus fumigatus [Warwas 2010]
- recombinant His-tagged protein; Homo sapiens [Ha 2005]
- recombinant His-tagged viral neuraminidase by nickel affinity chromatography, desalting gel filtration, and cation exchange chromatography; influenza A virus [Yang 2011]
- recombinant protein; influenza A virus [Wu 2009]
- recombinant wild-type and mutant enzymes as MBP-fusion proteins from Escherichia coli strain TB1 by amylose affinity chromatography, the tag is cleaved off by Factor Xa; Homo sapiens [Albohy 2010]
- recombinantly expressed catalytic domain; Clostridium perfringens [Newstead 2004]
- SP Sepharose column chromatography, His-Trap HP column chromatography, and Superdex 200 gel filtration; Homo sapiens, Trypanosoma cruzi [Arioka 2010]
- Strep-Tactin resin column chromatography; influenza A virus H1N1 [Pokorna 2018]
- subcloned domain of 56500 Da; Streptococcus pneumoniae [Xu 2008]

Application:
- analysis (ensemble-based virtual screening and relaxed complex scheme approach for structure-based drug discovery); unidentified influenza virus [Cheng 2008]
- analysis (neuraminidase assay based on PNA hemagglutanation is highly sensitive, reproducible and can be used as a tool to detect sialidase activity in anaerobic bacteria, particularly, in species of the bacteroides fragilis group); Bacteroides fragilis [Nakano 2006]
- analysis (subcloning of carbohydrate-binding module CBM40 of sialidase, showing high affinity for sialic acid and specificity to alpha(2,3), alpha(2,6), and alpha(2,8)-linked sialosides. Creation of polypeptides containing up to four CBM40 modules in tandem show increased affinities compared with the single module molecule. Variation in linker length has little effect on affinity); Vibrio cholerae serotype O1 [Connaris 2009]
- analysis (virtual screening method for inhibitors based on consensus scoring and ligand efficiency indices, which allows the combination of pharmacodynamic and pharmacokinetic properties into unique measures); influenza A virus [Garcia-Sosa 2008]
- diagnostics (a rapid separation of human liver and bone alkaline phosphatase is possible after treatment with the enzyme); Arthrobacter sp. [Abrashev 2000]
- medicine (bacterial neuraminidases functions as the predominant neuraminidase when influenza virus neuraminidase is inhibited to promote the spread of infection and to inactivate the neutralization activity of saliva. Neuraminidase from bacterial flora in patients may reduce the efficacy of neuraminidase inhibitor drugs during influenza virus infection); Streptococcus pneumoniae, Paenarthrobacter ureafaciens, Vibrio cholerae serotype O1, influenza A virus [Nishikawa 2012]
- medicine (construction of highly infectious laryngotracheitis virus expressing H5 hemagglutinin and/or N1 neuraminidase and use in ocular immunization of chickens. Animals immunized with laryngotracheitis virus expressing neuraminidase N1 died after subsequent H5N1 avian influenzy virus challenge, although survival times were prolonged compared to non-vaccinated controls. In contrast, all chickens vaccinated with either laryngotracheitis virus expressing hemagglutinin H5 alone, or hemagglutinin H5 and neuramindase N1 simultaneously, survived without showing any clinical signs); unidentified influenza virus [Pavlova 2009]
- medicine (in fibroblasts from patients with sialidosis, oversialylated lysosomal membrane protein Lamp-1 enhances lysosomal exocytosis. Silencing of Lamp-1 reverts this phenotype by interfering with the docking of lysosomes at the plasma membrane); Homo sapiens [Yogalingam 2008]
- medicine (in macrophages from isoform Neu1 deficient mice, a model for sialidosis, oversialylated lysosomal membrane protein Lamp-1 enhances lysosomal exocytosis. Silencing of Lamp-1 reverts this phenotype by interfering with the docking of lysosomes at the plasma membrane. In Neu1-/- mice the excessive exocytosis of serine proteases in the bone niche leads to inactivation of extracellular serpins, premature degradation of VCAM-1, and loss of bone marrow retention); Mus musculus [Yogalingam 2008]
- medicine (isoform Neu2 mRNA and enzymatic activity are significantly increased in hypertrophic myofibers. Constitutive activation of AKT or Igf-1 treatment as well as treatment with vasopressin or trichostatin results in rise in Neu2 activity. Myofiber atrophy obtained by dexamethasone treatment or starvation triggers a significant loss of Neu2 activity and is paralleled by downregulation of Neu2 transcript levels); Rattus norvegicus [Fanzani 2008]
- medicine (isoform Neu3 plays a key role in skeletal muscle differentiation by strictly modulating the ganglioside content of adjacent cells, with special regard to GM3. Induced down-regulation of NEU3, even when partial, totally inhibits cell's capability to differentiate by increasing the GM3 level above a critical point, which causes epidermal growth factor receptor inhibition and ultimately its down-regulation and an higher responsiveness of myoblasts to the apoptotic stimuli); Mus musculus [Anastasia 2008]
- medicine (isolation of mutants from H5N1-infected patients to explain the molecular basis of resistance to oseltamivir. Mutants are resistant to oseltamivir but still strongly inhibited by zanamivir owing to an altered hydrophobic pocket in the active site of the enzyme required for oseltamivir binding); unidentified influenza virus [Collins 2008]
- medicine (low activity of lysosomal sialidase in cells of rhabdomyosarcoma PA-23 tumor clones correlates with high metastatic potential); Rattus norvegicus [Proshin 2008]
- medicine (mice vaccinated with an engineered enzymatically deficient mutant trans-sialidase containing the catalytic domain without the immunodominant shed acute phase antigen repeats SAPA, are highly protected against Trypanosoma cruzi infection. Adult male BALB/c mice immunized with mutant protein are protected against challenge with a lethal dose of Trypanosoma cruzi trypomastigotes. The protected immunized mice developed no clinical or tissue evidence of infection throughout the study); Trypanosoma cruzi [Fontanella 2008]
- medicine (neuraminidase activity is significantly higher in septic patients compared with nonseptic patients and healthy volunteers. Desialylation by increased neuramindase activity may contribute to the alternations in red blood cell rheology); Homo sapiens [Piagnerelli 2009]
- medicine (study on functional compatibility of hemagglutinin and neuraminidase on the oligosaccharide level, through measuring the receptor-binding and substrate specificities of reassortant/passage human-avian variant virus pairs. Selection of the high-yield variants of the human-avian reassortants leads either to twofold decrease in the affinity of HA for most alpha2-3-sialosides and the appearance of affinity for alpha2-6-sialosides like in the H3N2 reassortant, or to decreasing the hemagglutinin affinity for Neu5Acalpha2-3Galbeta1-3GlcNAc and Neu5Acalpha2-3Galbeta1-3(Fucalpha1-4)GlcNAc in the H3N1 reassortant, or to enhancing the ability of neuraminidase to discriminate between alpha2-3/2-6 substrates in the H4N1 reassortant); unidentified influenza virus [Shtyrya 2009]
- medicine (study on susceptibility of Neu3 transgenic mice to induction of colonic aberrant crypt foci by azoxymethane. Injection of with azoxymethane results in decreased GM3 and increased lactosylceramide content in transgenic colon mucosa. Up-regulation of Neu3 is important to the promotion stage of colorectal carcinogenesis); Homo sapiens [Shiozaki 2009]
- medicine (the induction of hST3Gal V, which synthesizes ganglioside GM3 and reduction of Neu3 by PMA, are linked for the expression of differentiation marker protein, CD41b surface antigen. Neu3 overexpression inhibits the PMA-induced ERK1/2 and p38 MAPK phosphorylation in the K-562 cells. Down-regulation of expression of CD41b surface antigen is dependent on expression of Neu3 gene. Neu3 inhibitor 2-deoxy-2,3-didehydro-D-N-acetylneuraminic acid induces morphological changes, showing megakaryocytic differentiation of K562 cells, with expression of CD41b surface antigen, while specific glucosylceramide synthase inhibitor 1-phenyl-2-decanoylamino-3-morpholino-1-propanol inhibits megakaryocytic differentiation of K-562 cells. Molecular mechanisms involved in Neu3-involved inhibition of CD41b surface antigen expression in K-562 cells include that Neu3 degrades membrane sialic acids and the resulting signaling pathway of the PKC/ERKs/p38 MAPK is down-regulated, causing a decrease in CD41b surface antigen expression and inhibition of megakaryocytic differentiation of K562 cells); Homo sapiens [Jin 2008]
- medicine (treatment of red blood cells with enzyme modifies their shape in a dose-dependent fashion. Cells become more spherical, and alterations remain for at least ten hours. Changes are similar to changes during sepsis); Clostridium perfringens [Piagnerelli 2009]
- medicine (treatment with Clostridium perfringens neuraminidase which is highly homologous to human Neu1 decreases human smooth muscle cell proliferation, even in cultures that do not deposit elastin. Pretreatment of aortic smooth muscle cells with exogenous neuraminidase abolishes their mitogenic responses to recombinant platelet-derived growth factor PDGF-BB and insulin-like growth factor IGF-2); Clostridium perfringens [Hinek 2008]
- molecular biology use of the enzyme in the desialylation of human recombinant erythropoietin; Paenarthrobacter ureafaciens [Christensen 2005]
- nutrition (construction of highly infectious laryngotracheitis virus expressing H5 hemagglutinin and/or N1 neuraminidase and use in ocular immunization of chickens. Animals immunized with laryngotracheitis virus expressing neuraminidase N1 died after subsequent H5N1 avian influenzy virus challenge, although survival times were prolonged compared to non-vaccinated controls. In contrast, all chickens vaccinated with either laryngotracheitis virus expressing hemagglutinin H5 alone, or hemagglutinin H5 and neuramindase N1 simultaneously, survived without showing any clinical signs); unidentified influenza virus [Pavlova 2009]

Names used:
- enzyme belongs to the sialidase superfamily; Trypanosoma cruzi [Amaya 2004]
- Acetylneuraminyl hydrolase; Homo sapiens [Magesh 2008]
- acid sialidase; Homo sapiens, Sus scrofa [Nagaoka 2003]
- alpha-N-acylneuraminate glycohydrolase; Homo sapiens [Magesh 2009]
- alpha-sialidase; influenza A virus [Chou 2000]
- alpha2,6-sialidase; Photobacterium damselae [Cheng 2010]
- alpha2,6-sialyltransferase; Photobacterium damselae [Cheng 2010]
- alpha2,6-trans-sialidase; Photobacterium damselae [Cheng 2010]
- Am0705 (isoform); Akkermansia muciniphila [Huang 2015]
- Am0707 (isoform); Akkermansia muciniphila [Huang 2015]
- Am1757 (isoform); Akkermansia muciniphila [Huang 2015]
- Am2085 (isoform); Akkermansia muciniphila [Huang 2015]
- Cytosolic sialidase; Homo sapiens [Magesh 2006]
- DELTA15Pd2,6ST (the enzyme has additional alpha2,6-trans-sialidase and alpha2,6-sialidase activities); Photobacterium damselae [Cheng 2010]
- endo-N; Siphoviridae [Bull 2010]
- endo-N-acylneuraminidase; Siphoviridae [Bull 2010]
- endo-sialidase; Escherichia phage K1F [Morley 2009]
- endoNF; Escherichia phage K1F [Morley 2009]
- endosialidase; Siphoviridae [Bull 2010]
- exo-alpha-sialidase; Homo sapiens [Magesh 2009]
- exo-sialidase; Homo sapiens [Albohy 2010]
- G9 sialidase; Homo sapiens [Magesh 2008]
- Ganglioside sialidase; Homo sapiens [Magesh 2006, Yoshizumi 2007]
- ganglioside-specific sialidase; Homo sapiens [Ha 2004, Yamaguchi 2006]
- GH33C; Bacteroides fragilis [Guo 2018]
- glycosyl hydrolase; Homo sapiens [Albohy 2015]
- haemagglutinin-neuraminidase protein; Avian orthoavulavirus 1 [Ferreira 2004]
- hemagglutinin-neuraminidase; Mumps orthorubulavirus, Avian orthoavulavirus 1, Porcine orthorubulavirus [Santos-Lopez 2009, Hu 2010, Cuevas-Romero 2016]
- hemagglutinin-neuraminidase glycoprotein; Human respirovirus 1 [Wang 2001]
- HN; Avian orthoavulavirus 1, Human respirovirus 1 [Ferreira 2004, Wang 2001]
- HsNEU2; Homo sapiens [Tringali 2004]
- IID sialidase; Streptococcus sp. [Chokhawala 2007]
- KDNase; Aspergillus fumigatus [Yeung 2013]
- Lysosomal sialidase; Homo sapiens [Magesh 2008]
- Membrane sialidase; Homo sapiens [Magesh 2006, Yoshizumi 2007]
- MmNEU3; Mus musculus [Papini 2004]
- N-acetyl-alpha-neuraminidase; influenza B virus [Mochalova 2010]
- N-acetyl-alpha-neuraminidase 1; Homo sapiens [Magesh 2008]
- N-acetyl-alpha-neuraminidase 2; Homo sapiens [Magesh 2006]
- N-acetyl-alpha-neuraminidase 3; Homo sapiens [Magesh 2006, Yoshizumi 2007]
- N-acetyl-alpha-neuraminidase 4; Homo sapiens [Magesh 2006]
- N-acetylneuraminosyl glycohydrolase; Trichomonas vaginalis, Arthrobacter sp., Clostridium perfringens, Paenarthrobacter ureafaciens, Vibrio cholerae serotype O1, Corynebacterium diphtheriae, Corynebacterium ulcerans, Paeniclostridium sordellii, Glutamicibacter nicotianae, Streptococcus sp., Clostridium chauvoei, Pasteurella multocida, Micromonospora viridifaciens, Erysipelothrix rhusiopathiae [Abrashev 2000]
- N-acylneuraminosyl glycohydrolase; Aeromonas sp., Homo sapiens [Engibarov 2015, Mozzi 2012]
- NA; influenza B virus, influenza A virus [Katinger 2004a, de Barros 2003, Johansson 2003]

References:
[Hoyer 1991] Hoyer, L.L.; Roggentin, P.; Schauer, R.; Vimr, E.R. Purification and properties of cloned Salmonella typhimurium LT2 sialidase with virus-typical kinetic preference for sialyl alpha2-3 linkages (1991), J. Biochem., 110, 462-467.
[Katinger 2004a] Katinger, D.; Romanova, J.; Ferko, B.; Fekete, H.; Egorov, A. Effect of a single mutation in neuraminidase on the properties of Influenza B virus isolates (2004), Arch. Virol., 149, 173-181.
[Inoue 2001] Inoue, S.; Lin, S.L.; Inoue, Y.; Groves, D.R.; Thomson, R.J.; von Itzstein, M.; Pavlova, N.V.; Li, S.C.; Li, Y.T. A unique sialidase that cleaves the Neu5Gcalpha2->5-OglycolylNeu5Gc linkage: comparison of its specificity with that of three microbial sialidases toward four sialic acid dimers (2001), Biochem. Biophys. Res. Commun., 280, 104-109.
[Nagaoka 2003] Nagaoka, M.; Shiraishi, T.; Furuhata, K.; Uda, Y. Effects of inorganic anions on the activation of acid sialidases (2003), Biol. Pharm. Bull., 26, 295-298.
[Burg 2001] Burg, M.; Muthing, J. Characterization of cytosolic sialidase from Chinese hamster ovary cells: part I: cloning and expression of soluble sialidase in Escherichia coli (2001), Carbohydr. Res., 330, 335-346.
[Iriyama 2000] Iriyama, N.; Takeuchi, N.; Shiraishi, T.; Izumi, K.; Sawada, M.T.; Takahashi, N.; Furuhata, K.; Ogura, H.; Uda, Y. Enzymatic properties of sialidase from the ovary of the starfish, Asterina pectinifera (2000), Comp. Biochem. Physiol. B, 126, 561-569.
[Abrashev 2000] Abrashev, I.; Dulguerova, G. Neuraminidases (sialidases) from bacterial origin (2000), Exp. Pathol. Parasitol., 4, 35-40.
[de Barros 2003] de Barros, J.F., Jr.; Sales Alviano, D.; da Silva, M.H.; Dutra Wigg, M.; Sales Alviano, C.; Schauer, R.; dos Santos Silva Couceiro, J.N. Characterization of sialidase from an influenza A (H3N2) virus strain: kinetic parameters and substrate specificity (2003), Intervirology, 46, 199-206.
[Chou 2000] Chou, D.T.H.; Watson, J.N.; Scholte, A.A.; Borgford, T.J.; Bennet, A.J. Effect of neutral pyridine leaving groups on the mechanisms of influenza type A viral sialidase-catalyzed and spontaneous hydrolysis reactions of alpha-D-N-acetylneuraminides (2000), J. Am. Chem. Soc., 122, 8357-8364.
[Mizan 2000] Mizan, S.; Henk, A.; Stallings, A.; Maier, M.; Lee, M.D. Cloning and characterization of sialidases with 2-6' and 2-3' sialyl lactose specificity from Pasteurella multocida (2000), J. Bacteriol., 182, 6874-6883.
[Johansson 2003] Johansson, B.E.; Brett, I.C. Variation in the divalent cation requirements of influenza A virus N2 neuraminidases (2003), J. Biochem., 134, 345-352.
[Papini 2004] Papini, N.; Anastasia, L.; Tringali, C.; Croci, G.; Bresciani, R.; Yamaguchi, K.; Miyagi, T.; Preti, A.; Prinetti, A.; Prioni, S.; Sonnino, S.; Tettamanti, G.; Venerando, B.; Monti, E. The plasma membrane-associated sialidase MmNEU3 modifies the ganglioside pattern of adjacent cells supporting its involvement in cell-to-cell interactions (2004), J. Biol. Chem., 279, 16989-16995.
[Ferreira 2004] Ferreira, L.; Munoz-Barroso, I.; Marcos, F.; Shnyrov, V.L.; Villar, E. Sialidase, receptor-binding and fusion-promotion activities of Newcastle disease virus haemagglutinin-neuraminidase glycoprotein: a mutational and kinetic study (2004), J. Gen. Virol., 85, 1981-1988.
[Wang 2001] Wang, Z.M.; Tong, L.L.; Grant, D.; Cihlar, T. Expression and characterization of soluble human parainfluenza virus type 1 hemagglutinin-neuraminidase glycoprotein (2001), J. Virol. Methods, 98, 53-61.
[Nok 2003a] Nok, A.J.; Rivera, W. Characterization of sialidase from Entamoaeba hystolitica and possible pathogenic role in amebiasis (2003), Parasitol. Res., 89, 302-307.
[Amaya 2004] Amaya, M.F.; Watts, A.G.; Damager, I.; Wehenkel, A.; Nguyen, T.; Buschiazzo, A.; Paris, G.; Frasch, A.C.; Withers, S.G.; Alzari, P.M. Structural insights into the catalytic mechanism of Trypanosoma cruzi trans-sialidase (2004), Structure, 12, 775-784.
[Nok 2003b] Nok, A.J.; Nzelibe, H.C.; Yako, S.K. Trypanosoma evansi sialidase: surface localization, properties and hydrolysis of ghost red blood cells and brain cells-implications in trypanosomiasis (2003), Z. Naturforsch. C, 58, 594-601.
[Newstead 2004] Newstead, S.; Chien, C.H.; Taylor, M.; Taylor, G. Crystallization and atomic resolution X-ray diffraction of the catalytic domain of the large sialidase, nanI, from Clostridium perfringens (2004), Acta Crystallogr. Sect. D, 60, 2063-2066.
[Christensen 2005] Christensen, S.; Egebjerg, J. Cloning, expression and characterization of a sialidase gene from Arthrobacter ureafaciens (2005), Biotechnol. Appl. Biochem., 41, 225-231.
[Monti 2004] Monti, E.; Bassi, M.T.; Bresciani, R.; Civini, S.; Croci, G.L.; Papini, N.; Riboni, M.; Zanchetti, G.; Ballabio, A.; Preti, A.; Tettamanti, G.; Venerando, B.; Borsani, G. Molecular cloning and characterization of NEU4, the fourth member of the human sialidase gene family (2004), Genomics, 83, 445-453.
[Tringali 2004] Tringali, C.; Papini, N.; Fusi, P.; Croci, G.; Borsani, G.; Preti, A.; Tortora, P.; Tettamanti, G.; Venerando, B.; Monti, E. Properties of recombinant human cytosolic sialidase HsNEU2: The enzyme hydrolyzes monomerically dispersed GM1 ganglioside molecules (2004), J. Biol. Chem., 279, 3169-3179.
[Ha 2005] Ha, K.; Cho, S.; Kang, S.; Kim, Y.; Kim, J.; Kim, C. Cloning of human liver cytosolic sialidase from genomic DNA using splicing by overlap extension and its characterization (2005), J. Microbiol. Biotechnol., 15, 722-727.
[Ha 2004] Ha, K.T.; Lee, Y.C.; Cho, S.H.; Kim, J.K.; Kim, C.H. Molecular characterization of membrane type and ganglioside-specific sialidase (Neu3) expressed in E. coli (2004), Mol. Cell, 17, 267-273.
[Nakano 2006] Nakano, V.; Fontes Piazza, R.M.; Avila-Campos, M.J. A rapid assay of the sialidase activity in species of the Bacteroides fragilis group by using peanut lectin hemagglutination (2006), Anaerobe, 12, 238-241.
[Yamaguchi 2006] Yamaguchi, K.; Hata, K.; Wada, T.; Moriya, S.; Miyagi, T. Epidermal growth factor-induced mobilization of a ganglioside-specific sialidase (NEU3) to membrane ruffles (2006), Biochem. Biophys. Res. Commun., 346, 484-490.
[Moon 2007] Moon, S.K.; Cho, S.H.; Kim, K.W.; Jeon, J.H.; Ko, J.H.; Kim, B.Y.; Kim, C.H. Overexpression of membrane sialic acid-specific sialidase Neu3 inhibits matrix metalloproteinase-9 expression in vascular smooth muscle cells (2007), Biochem. Biophys. Res. Commun., 356, 542-547.
[Magesh 2008] Magesh, S.; Moriya, S.; Suzuki, T.; Miyagi, T.; Ishida, H.; Kiso, M. Design, synthesis, and biological evaluation of human sialidase inhibitors. Part 1: selective inhibitors of lysosomal sialidase (NEU1) (2008), Bioorg. Med. Chem. Lett., 18, 532-537.
[Chokhawala 2007] Chokhawala, H.A.; Yu, H.; Chen, X. High-throughput substrate specificity studies of sialidases by using chemoenzymatically synthesized sialoside libraries (2007), ChemBioChem, 8, 194-201.
[Magesh 2006] Magesh, S.; Suzuki, T.; Miyagi, T.; Ishida, H.; Kiso, M. Homology modeling of human sialidase enzymes NEU1, NEU3 and NEU4 based on the crystal structure of NEU2: hints for the design of selective NEU3 inhibitors (2006), J. Mol. Graph. Model., 25, 196-207.
[Yoshizumi 2007] Yoshizumi, S.; Suzuki, S.; Hirai, M.; Hinokio, Y.; Yamada, T.; Yamada, T.; Tsunoda, U.; Aburatani, H.; Yamaguchi, K.; Miyagi, T.; Oka, Y. Increased hepatic expression of ganglioside-specific sialidase, NEU3, improves insulin sensitivity and glucose tolerance in mice (2007), Metab. Clin. Exp., 56, 420-429.
[Xu 2008] Xu, G.; Li, X.; Andrew, P.W.; Taylor, G.L. Structure of the catalytic domain of Streptococcus pneumoniae sialidase NanA (2008), Acta Crystallogr. Sect. F, 64, 772-775.
[Hinek 2008] Hinek, A.; Bodnaruk, T.D.; Bunda, S.; Wang, Y.; Liu, K. Neuraminidase-1, a subunit of the cell surface elastin receptor, desialylates and functionally inactivates adjacent receptors interacting with the mitogenic growth factors PDGF-BB and IGF-2 (2008), Am. J. Pathol., 173, 1042-1056.
[Fanzani 2008] Fanzani, A.; Giuliani, R.; Colombo, F.; Rossi, S.; Stoppani, E.; Martinet, W.; Preti, A.; Marchesini, S. The enzymatic activity of sialidase Neu2 is inversely regulated during in vitro myoblast hypertrophy and atrophy (2008), Biochem. Biophys. Res. Commun., 370, 376-381.
[Wu 2009] Wu, Z.L.; Ethen, C.; Hickey, G.E.; Jiang, W. Active 1918 pandemic flu viral neuraminidase has distinct N-glycan profile and is resistant to trypsin digestion (2009), Biochem. Biophys. Res. Commun., 379, 749-753.
[Jin 2008] Jin, U.H.; Ha, K.T.; Kim, K.W.; Chang, Y.C.; Lee, Y.C.; Ko, J.H.; Kim, C.H. Membrane type sialidase inhibits the megakaryocytic differentiation of human leukemia K562 cells (2008), Biochim. Biophys. Acta, 1780, 757-763.
[Proshin 2008] Proshin, S.N.; Kaminskaya, E.V.; Lebedev, A.A.; Shabanov, P.D. Cells of rhabdomyosarcoma PA-23 tumor clones with high and low metastatic potential differ by activity of lysosomal sialidase (2008), Bull. Exp. Biol. Med., 145, 355-357.
[Shiozaki 2009] Shiozaki, K.; Yamaguchi, K.; Sato, I.; Miyagi, T. Plasma membrane-associated sialidase (NEU3) promotes formation of colonic aberrant crypt foci in azoxymethane-treated transgenic mice (2009), Cancer Sci., 100, 588-594.
[Piagnerelli 2009] Piagnerelli, M.; Boudjeltia, K.Z.; Rapotec, A.; Richard, T.; Brohee, D.; Babar, S.; Bouckaert, V.; Simon, A.C.; Toko, J.P.; Walravens, T.; Vincent, J.L.; Vanhaeverbeek, M. Neuraminidase alters red blood cells in sepsis (2009), Crit. Care Med., 37, 1244-1250.
[Yogalingam 2008] Yogalingam, G.; Bonten, E.J.; van de Vlekkert, D.; Hu, H.; Moshiach, S.; Connell, S.A.; dAzzo, A. Neuraminidase 1 is a negative regulator of lysosomal exocytosis (2008), Dev. Cell, 15, 74-86.
[Shtyrya 2009] Shtyrya, Y.; Mochalova, L.; Voznova, G.; Rudneva, I.; Shilov, A.; Kaverin, N.; Bovin, N. Adjustment of receptor-binding and neuraminidase substrate specificities in avian-human reassortant influenza viruses (2009), Glycoconj. J., 26, 99-109.
[Anastasia 2008] Anastasia, L.; Papini, N.; Colazzo, F.; Palazzolo, G.; Tringali, C.; Dileo, L.; Piccoli, M.; Conforti, E.; Sitzia, C.; Monti, E.; Sampaolesi, M.; Tettamanti, G.; Venerando, B. NEU3 sialidase strictly modulates GM3 levels in skeletal myoblasts C2C12 thus favoring their differentiation and protecting them from apoptosis (2008), J. Biol. Chem., 283, 36265-36271.
[Connaris 2009] Connaris, H.; Crocker, P.R.; Taylor, G.L. Enhancing the receptor affinity of the sialic acid-binding domain of Vibrio cholerae sialidase through multivalency (2009), J. Biol. Chem., 284, 7339-7351.
[Garcia-Sosa 2008] Garcia-Sosa, A.T.; Sild, S.; Maran, U. Design of multi-binding-site inhibitors, ligand efficiency, and consensus screening of avian influenza H5N1 wild-type neuraminidase and of the oseltamivir-resistant H274Y variant (2008), J. Chem. Inf. Model., 48, 2074-2080.
[Cheng 2008] Cheng, L.S.; Amaro, R.E.; Xu, D.; Li, W.W.; Arzberger, P.W.; McCammon, J.A. Ensemble-based virtual screening reveals potential novel antiviral compounds for avian influenza neuraminidase (2008), J. Med. Chem., 51, 3878-3894.
[Collins 2008] Collins, P.J.; Haire, L.F.; Lin, Y.P.; Liu, J.; Russell, R.J.; Walker, P.A.; Skehel, J.J.; Martin, S.R.; Hay, A.J.; Gamblin, S.J. Crystal structures of oseltamivir-resistant influenza virus neuraminidase mutants (2008), Nature, 453, 1258-1261.
[Fontanella 2008] Fontanella, G.H.; De Vusser, K.; Laroy, W.; Daurelio, L.; Nocito, A.L.; Revelli, S.; Contreras, R. Immunization with an engineered mutant trans-sialidase highly protects mice from experimental Trypanosoma cruzi infection: a vaccine candidate (2008), Vaccine, 26, 2322-2334.
[Pavlova 2009] Pavlova, S.P.; Veits, J.; Keil, G.M.; Mettenleiter, T.C.; Fuchs, W. Protection of chickens against H5N1 highly pathogenic avian influenza virus infection by live vaccination with infectious laryngotracheitis virus recombinants expressing H5 hemagglutinin and N1 neuraminidase (2009), Vaccine, 27, 773-785.
[Hsiao 2009] Hsiao, Y.S.; Parker, D.; Ratner, A.J.; Prince, A.; Tong, L. Crystal structures of respiratory pathogen neuraminidases (2009), Biochem. Biophys. Res. Commun., 380, 467-471.
[Magesh 2009] Magesh, S.; Savita, V.; Moriya, S.; Suzuki, T.; Miyagi, T.; Ishida, H.; Kiso, M. Human sialidase inhibitors: design, synthesis, and biological evaluation of 4-acetamido-5-acylamido-2-fluoro benzoic acids (2009), Bioorg. Med. Chem., 17, 4595-4603.
[Arioka 2010] Arioka, S.; Sakagami, M.; Uematsu, R.; Yamaguchi, H.; Togame, H.; Takemoto, H.; Hinou, H.; Nishimura, S. Potent inhibitor scaffold against Trypanosoma cruzi trans-sialidase (2010), Bioorg. Med. Chem., 18, 1633-1640.
[Santos-Lopez 2009] Santos-Lopez, G.; Scior, T.; Borraz-Argueello, M.d.e.l..T.; Vallejo-Ruiz, V.; Herrera-Camacho, I.; Tapia-Ramirez, J.; Reyes-Leyva, J. Structure-function analysis of two variants of mumps virus hemagglutinin-neuraminidase protein (2009), Braz. J. Infect. Dis., 13, 24-34.
[Cheng 2010] Cheng, J.; Huang, S.; Yu, H.; Li, Y.; Lau, K.; Chen, X. Trans-sialidase activity of Photobacterium damsela alpha2,6-sialyltransferase and its application in the synthesis of sialosides (2010), Glycobiology, 20, 260-268.
[Mochalova 2010] Mochalova, L.; Bright, R.; Xu, X.; Korchagina, E.; Chinarev, A.; Bovin, N.; Klimov, A. Shift in oligosaccharide specificities of hemagglutinin and neuraminidase of influenza B viruses resistant to neuraminidase inhibitors (2010), Glycoconj. J., 27, 321-327.
[Kim 2010] Kim, S.; Oh, D.B.; Kwon, O.; Kang, H.A. Identification and functional characterization of the NanH extracellular sialidase from Corynebacterium diphtheriae (2010), J. Biochem., 147, 523-533.
[Morley 2009] Morley, T.J.; Willis, L.M.; Whitfield, C.; Wakarchuk, W.W.; Withers, S.G. A new sialidase mechanism: bacteriophage K1F endo-sialidase is an inverting glycosidase (2009), J. Biol. Chem., 284, 17404-17410.
[Hu 2010] Hu, S.; Wang, T.; Liu, Y.; Meng, C.; Wang, X.; Wu, Y.; Liu, X. Identification of a variable epitope on the Newcastle disease virus hemagglutinin-neuraminidase protein (2010), Vet. Microbiol., 140, 92-97.
[Bull 2010] Bull, J.J.; Vimr, E.R.; Molineux, I.J. A tale of tails: Sialidase is key to success in a model of phage therapy against K1-capsulated Escherichia coli (2010), Virology, 398, 79-86.
[Albohy 2010] Albohy, A.; Li, M.D.; Zheng, R.B.; Zou, C.; Cairo, C.W. Insight into substrate recognition and catalysis by the human neuraminidase 3 (NEU3) through molecular modeling and site-directed mutagenesis (2010), Glycobiology, 20, 1127-1138.
[Warwas 2010] Warwas, M.L.; Yeung, J.H.; Indurugalla, D.; Mooers, A.O.; Bennet, A.J.; Moore, M.M. Cloning and characterization of a sialidase from the filamentous fungus, Aspergillus fumigatus (2010), Glycoconj. J., 27, 533-548.
[Yang 2011] Yang, Y.; Chang, S.; Gong, X.; Wu, J.; Liu, B. Expression, purification and characterization of low-glycosylation influenza neuraminidase in alpha-1,6-mannosyltransferase defective Pichia pastoris (2011), Mol. Biol. Rep., 39, 857-864.
[Engibarov 2015] Engibarov, S.; Eneva, R.; Abrashev, I. Neuraminidase (sialidase) from Aeromonas sp. strain 40/02 - isolation and partial purification (2015), Ann. Microbiol., 65, 1515–1523.
[Yeung 2013] Yeung, J.H.; Telford, J.C.; Shidmoossavee, F.S.; Bennet, A.J.; Taylor, G.L.; Moore, M.M. Kinetic and structural evaluation of selected active site mutants of the Aspergillus fumigatus KDNase (sialidase) (2013), Biochemistry, 52, 9177-9186.
[Park 2013] Park, K.H.; Kim, M.G.; Ahn, H.J.; Lee, D.H.; Kim, J.H.; Kim, Y.W.; Woo, E.J. Structural and biochemical characterization of the broad substrate specificity of Bacteroides thetaiotaomicron commensal sialidase (2013), Biochim. Biophys. Acta, 1834, 1510-1519.
[Zeuner 2014] Zeuner, B.; Luo, J.; Nyffenegger, C.; Aumala, V.; Mikkelsen, J.D.; Meyer, A.S. Optimizing the biocatalytic productivity of an engineered sialidase from Trypanosoma rangeli for 3-sialyllactose production (2014), Enzyme Microb. Technol., 55, 85-93.
[Albohy 2015] Albohy, A.; Richards, M.R.; Cairo, C.W. Mapping substrate interactions of the human membrane-associated neuraminidase, NEU3, using STD NMR (2015), Glycobiology, 25, 284-293.
[Kurniyati 2013] Kurniyati, K.; Zhang, W.; Zhang, K.; Li, C. A surface-exposed neuraminidase affects complement resistance and virulence of the oral spirochaete Treponema denticola (2013), Mol. Microbiol., 89, 842-856.
[Nishikawa 2012] Nishikawa, T.; Shimizu, K.; Tanaka, T.; Kuroda, K.; Takayama, T.; Yamamoto, T.; Hanada, N.; Hamada, Y. Bacterial neuraminidase rescues influenza virus replication from inhibition by a neuraminidase inhibitor (2012), PLoS ONE, 7, e45371.
[Mozzi 2012] Mozzi, A.; Mazzacuva, P.; Zampella, G.; Forcella, M.E.; Fusi, P.A.; Monti, E. Molecular insight into substrate recognition by human cytosolic sialidase NEU2 (2012), Proteins, 80, 1123-1132.
[Hunter 2018] Hunter, C.D.; Khanna, N.; Richards, M.R.; Rezaei Darestani, R.; Zou, C.; Klassen, J.S.; Cairo, C.W. Human neuraminidase isoenzymes show variable activities for 9-O-acetyl-sialoside substrates (2018), ACS Chem. Biol., 13, 922-932 .
[Guo 2018] Guo, L.; Chen, X.; Xu, L.; Xiao, M.; Lu, L. Enzymatic synthesis of 6-sialyllactose, a dominant sialylated human milk oligosaccharide, by a novel exo-alpha-sialidase from Bacteroides fragilis NCTC9343 (2018), Appl. Environ. Microbiol., 84, e00071-18 .
[Lee 2017] Lee, Y.; Youn, H.S.; Lee, J.G.; An, J.Y.; Park, K.R.; Kang, J.Y.; Ryu, Y.B.; Jin, M.S.; Park, K.H.; Eom, S.H. Crystal structure of the catalytic domain of Clostridium perfringens neuraminidase in complex with a non-carbohydrate-based inhibitor, 2-(cyclohexylamino)ethanesulfonic acid (2017), Biochem. Biophys. Res. Commun., 486, 470-475 .
[Ashida 2018] Ashida, H.; Tanigawa, K.; Kiyohara, M.; Katoh, T.; Katayama, T.; Yamamoto, K. Bifunctional properties and characterization of a novel sialidase with esterase activity from Bifidobacterium bifidum (2018), Biosci. Biotechnol. Biochem., 82, 2030-2039 .
[Hata 2015] Hata, K.; Tochigi, T.; Sato, I.; Kawamura, S.; Shiozaki, K.; Wada, T.; Takahashi, K.; Moriya, S.; Yamaguchi, K.; Hosono, M.; Miyagi, T. Increased sialidase activity in serum of cancer patients Identification of sialidase and inhibitor activities in human serum (2015), Cancer Sci., 106, 383-389 .
[Huang 2015] Huang, K.; Wang, M.M.; Kulinich, A.; Yao, H.L.; Ma, H.Y.; Martinez, J.E.; Duan, X.C.; Chen, H.; Cai, Z.P.; Flitsch, S.L.; Liu, L.; Voglmeir, J. Biochemical characterisation of the neuraminidase pool of the human gut symbiont Akkermansia muciniphila (2015), Carbohydr. Res., 415, 60-65 .
[Prevato 2015] Prevato, M.; Ferlenghi, I.; Bonci, A.; Uematsu, Y.; Anselmi, G.; Giusti, F.; Bertholet, S.; Legay, F.; Telford, J.L.; Settembre, E.C.; Maione, D.; Cozzi, R. Expression and characterization of recombinant, tetrameric and enzymatically active influenza neuraminidase for the setup of an enzyme-linked lectin-based assay (2015), PLoS ONE, 10, e0135474 .
[Cuevas-Romero 2016] Cuevas-Romero, J.S.; Rivera-Benitez, J.F.; Hernandez-Baumgarten, E.; Hernandez-Jauregui, P.; Vega, M.; Blomstroem, A.L.; Berg, M.; Baule, C. Cloning, expression and characterization of potential immunogenic recombinant hemagglutinin-neuraminidase protein of Porcine rubulavirus (2016), Protein Expr. Purif., 128, 1-7 .
[Pokorna 2018] Pokorna, J.; Pachl, P.; Karlukova, E.; Hejdanek, J.; Rezacova, P.; Machara, A.; Hudlicky, J.; Konvalinka, J.; Kozisek, M. Kinetic, Thermodynamic, and structural analysis of drug resistance mutations in neuraminidase from the 2009 pandemic Influenza virus (2018), Viruses, 10, E339 .